Alternate carbon metabolism in Lacticaseibacillus casei
Subsystem of Koduru2022 - Lactobacillus casei subsp. casei ATCC 393 (BioModels MODEL2210190001), a genome-scale metabolic model of Lacticaseibacillus casei. It holds 59 reactions and 86 genes.

1. N-acetylglucosamine kinase, EC 2.7.1.59
   N-Acetyl-D-glucosamine + ATP => N-Acetyl-D-glucosamine 6-phosphate + ADP + H+  (cytoplasm)
   Genes: COBRAProtein51 [LBCZ_RS00295]

2. N-acetylmuramic acid 6-phosphate etherase, EC 4.2.1.126
   N-Acetylmuramic acid 6-phosphate + H2O <=> N-Acetyl-D-glucosamine 6-phosphate + 2 H+ + D-Lactate  (cytoplasm)
   Genes: COBRAProtein51 [LBCZ_RS00295]

3. N-acetylglucosamine-6-phosphate deacetylase, EC 3.5.1.25
   N-Acetyl-D-glucosamine 6-phosphate + H2O => Acetate + D-Glucosamine 6-phosphate  (cytoplasm)
   Genes: COBRAProtein83 [LBCZ_RS08660] or COBRAProtein82 [LBCZ_RS01180]

4. glucosamine-6-phosphate deaminase, EC 3.5.99.6
   D-Glucosamine 6-phosphate + H2O => D-Fructose 6-phosphate + Ammonium  (cytoplasm)
   Genes: COBRAProtein251 [LBCZ_RS13980]

5. glutamine-fructose-6-phosphate transaminase, EC 2.6.1.16
   D-Fructose 6-phosphate + L-Glutamine => D-Glucosamine 6-phosphate + L-Glutamate  (cytoplasm)
   Genes: COBRAProtein279 [LBCZ_RS04730] or COBRAProtein280 [LBCZ_RS09270]

6. phosphoglucosamine mutase, EC 5.4.2.10
   D-Glucosamine 1-phosphate <=> D-Glucosamine 6-phosphate  (cytoplasm)
   Genes: COBRAProtein445 [LBCZ_RS04725]

7. methionyl aminopeptidase, EC 3.4.11.18
   Gly glu L + H2O <=> L-Glutamate + Glycine  (cytoplasm)
   Genes: COBRAProtein392 [LBCZ_RS05105]

8. methionyl aminopeptidase, EC 3.4.11.18
   Gly asp L + H2O <=> L-Aspartate + Glycine  (cytoplasm)
   Genes: COBRAProtein392 [LBCZ_RS05105]

9. mannitol-1-phosphate 5-dehydrogenase, EC 1.1.1.17
   D-Mannitol 1-phosphate + NAD+ <=> D-Fructose 6-phosphate + H+ + NADH  (cytoplasm)
   Genes: COBRAProtein380 [LBCZ_RS13960]

10. mannose-6-phosphate isomerase, EC 5.3.1.8
   D-Mannose 6-phosphate <=> D-Fructose 6-phosphate  (cytoplasm)
   Genes: COBRAProtein387 [LBCZ_RS01165]

11. sorbitol-6-phosphate dehydrogenase, EC 1.1.1.140
   NAD+ + D-Sorbitol 6-phosphate <=> D-Fructose 6-phosphate + H+ + NADH  (cytoplasm)
   Genes: COBRAProtein679 [AAF24130]

12. N-acetylmuramoyl-L-alanine amidase, EC 3.5.1.28
   N-Acetyl-D-muramoyl-L-alanine + H2O => N-Acetyl-D-muramoate + L-Alanine  (cytoplasm)
   Genes: COBRAProtein96 [LBCZ_RS07275]

13. L-arabinose isomerase, EC 5.3.1.4
   L-Arabinose <=> L-Ribulose  (cytoplasm)
   Genes: COBRAProtein100 [LBCZ_RS08460]

14. Dihydroxyacetone phosphotransferase, EC 2.7.1.121
   Dihydroxyacetone + Phosphoenolpyruvate => Dihydroxyacetone phosphate + Pyruvate  (cytoplasm)
   Genes: (COBRAProtein184 [LBCZ_RS01470] and COBRAProtein183 [LBCZ_RS01465] and COBRAProtein50 [LBCZ_RS08470] and COBRAProtein49 [LBCZ_RS08465]) or (COBRAProtein185 [LBCZ_RS01475] and COBRAProtein184 [LBCZ_RS01470] and COBRAProtein183 [LBCZ_RS01465] and COBRAProtein50 [LBCZ_RS08470] and COBRAProtein49 [LBCZ_RS08465])

15. D Fructose 1 phosphate D glyceraldehyde 3 phosphate lyase, EC 4.1.2.13
   D-Fructose 1-phosphate <=> Dihydroxyacetone phosphate + D-Glyceraldehyde  (cytoplasm)
   Genes: COBRAProtein215 [LBCZ_RS01520] or COBRAProtein647 [LBCZ_RS12835] or COBRAProtein646 [LBCZ_RS12675] or COBRAProtein645 [LBCZ_RS09395]

16. deoxyribose-phosphate aldolase, EC 4.1.2.4
   2-Deoxy-D-ribose 5-phosphate => Acetaldehyde + Glyceraldehyde 3-phosphate  (cytoplasm)
   Genes: COBRAProtein201 [LBCZ_RS01070]

17. UTP-glucose-1-phosphate uridylyltransferase, EC 2.7.7.9
   D-Glucose 1-phosphate + H+ + UTP <=> Diphosphate + UDPglucose  (cytoplasm)
   Genes: COBRAProtein276 [LBCZ_RS05135]

18. UDPglucose 4-epimerase, EC 5.1.3.2
   UDPglucose <=> UDPgalactose  (cytoplasm)
   Genes: COBRAProtein562 [LBCZ_RS09260] or COBRAProtein561 [LBCZ_RS02315]

19. galactose-1-phosphate uridylyltransferase, EC 2.7.7.10
   alpha-D-Galactose 1-phosphate + H+ + UTP <=> Diphosphate + UDPgalactose  (cytoplasm)
   Genes: COBRAProtein266 [LBCZ_RS02320]

20. lactase, EC 3.2.1.23
   H2O + Lactose => D-Galactose + D-Glucose  (cytoplasm)
   Genes: (COBRAProtein368 [LBCZ_RS14145] and COBRAProtein367 [LBCZ_RS14140]) or COBRAProtein365 [LBCZ_RS12805] or COBRAProtein364 [LBCZ_RS01185] or COBRAProtein366 [LBCZ_RS14135] or COBRAProtein369 [LBCZ_RS15015]

21. aldose 1-epimerase, EC 5.1.3.3
   D-Galactose <=> alpha-D galactose  (cytoplasm)
   Genes: COBRAProtein258 [LBCZ_RS06570] or COBRAProtein259 [LBCZ_RS08580]

22. galactokinase, EC 2.7.1.6
   alpha-D galactose + ATP => ADP + alpha-D-Galactose 1-phosphate + H+  (cytoplasm)
   Genes: COBRAProtein256 [LBCZ_RS02310] or COBRAProtein257 [LBCZ_RS15325]

23. Phosphofructokinase, EC 2.7.1.11
   ATP + D-Tagatose-6-phosphate => ADP + H+ + D-Tagatose-1,6-biphosphate  (cytoplasm)
   Genes: COBRAProtein441 [LBCZ_RS02380]

24. Tagatose-bisphosphate aldolase, EC 4.1.2.40
   D-Tagatose-1,6-biphosphate => Dihydroxyacetone phosphate + Glyceraldehyde 3-phosphate  (cytoplasm)
   Genes: COBRAProtein660 [LBCZ_RS02385] or COBRAProtein661 [LBCZ_RS12265]

25. phosphomannomutase, EC 5.4.2.8
   D-Mannose 1-phosphate <=> D-Mannose 6-phosphate  (cytoplasm)
   Genes: COBRAProtein459 [LBCZ_RS04365]

26. Raffinose galactohydrolase, EC 3.2.1.22
   H2O + Raffinose => D-Galactose + Sucrose  (cytoplasm)
   Genes: COBRAProtein260 [LBCZ_RS09600]

27. UDP-N-acetylenolpyruvoylglucosamine reductase, EC 1.1.1.158
   H+ + NADPH + UDP-N-acetyl-3-O-(1-carboxyvinyl)-D-glucosamine => NADP+ + UDP-N-acetylmuramate  (cytoplasm)
   Genes: COBRAProtein556 [LBCZ_RS04640]

28. alpha-xylosidase YicI, EC 3.2.1.177
   H2O + xyloside => D-Xylose  (cytoplasm)
   Genes: COBRAProtein579 [LBCZ_RS01350]

29. xylose isomerase, EC 5.3.1.5
   D-Xylose => D-Xylulose  (cytoplasm)
   Genes: COBRAProtein659 [LBCZ_RS00885]

30. xylulokinase, EC 2.7.1.17
   ATP + D-Xylulose => ADP + H+ + D-Xylulose 5-phosphate  (cytoplasm)
   Genes: COBRAProtein573 [LBCZ_RS00525]

31. Epimelibiose galactohydrolase, EC 3.2.1.22
   Epimelibiose + H2O => D-Galactose + D-Mannose  (cytoplasm)
   Genes: COBRAProtein260 [LBCZ_RS09600]

32. 1-alpha-D-Galactosyl-myo-inositol galactohydrolase, EC 3.2.1.22
   1 alpha D Galactosyl myo inositol + H2O => D-Galactose + myo-Inositol  (cytoplasm)
   Genes: COBRAProtein260 [LBCZ_RS09600]

33. inositol 2-dehydrogenase, EC 1.1.1.18
   myo-Inositol + NAD+ => 2-Inosose + H+ + NADH  (cytoplasm)
   Genes: COBRAProtein362 [LBCZ_RS00865] or COBRAProtein361 [LBCZ_RS00860]

34. Inosose dehydratase, EC 4.2.1.44
   2-Inosose => D-2,3-Diketo 4-deoxy-epi-inositol + H2O  (cytoplasm)
   Genes: COBRAProtein653 [LBCZ_RS00870]

35. D-2,3-Diketo 4-deoxy-epi-inositol dehydratase, EC 4.2.1.44
   D-2,3-Diketo 4-deoxy-epi-inositol + H2O => 2-Deoxy-5-keto-D-gluconic acid + H+  (cytoplasm)
   Genes: COBRAProtein656 [LBCZ_0166] and COBRAProtein658 [LBCZ_RS12915] and COBRAProtein657 [LBCZ_RS00835]

36. 2-Deoxy-5-Keto-D-gluconate kinase, EC 2.7.1.92
   ATP + 2-Deoxy-5-keto-D-gluconic acid => ADP + 2-Deoxy-5-keto-D-gluconic acid 6-phosphate + H+  (cytoplasm)
   Genes: COBRAProtein654 [LBCZ_0165]

37. 2-Deoxy-5-keto-D-gluconate 6-phosphate aldolase, EC 4.1.2.29
   2-Deoxy-5-keto-D-gluconic acid 6-phosphate => Dihydroxyacetone phosphate + Malonate semialdehyde  (cytoplasm)
   Genes: COBRAProtein655 [LBCZ_RS12780]

38. Methylmalonate-semialdehyde dehydrogenase (malonic semialdehyde), EC 1.2.1, 1.2.1.18, 1.2.1.27
   CoA + Malonate semialdehyde + NAD+ => Acetyl-CoA + CO2 + NADH  (cytoplasm)
   Genes: COBRAProtein678 [LBCZ_RS00830]

39. glucosamine-1-phosphate N-acetyltransferase, EC 2.3.1.157
   Acetyl-CoA + D-Glucosamine 1-phosphate => N-Acetyl-D-glucosamine 1-phosphate + CoA + H+  (cytoplasm)
   Genes: COBRAProtein246 [LBCZ_RS12205]

40. UDP-N-acetylglucosamine diphosphorylase, EC 2.7.7.23
   N-Acetyl-D-glucosamine 1-phosphate + H+ + UTP => Diphosphate + UDP-N-acetyl-D-glucosamine  (cytoplasm)
   Genes: COBRAProtein246 [LBCZ_RS12205]

41. UDP-N-acetylglucosamine 2-epimerase, EC 5.1.3.14
   UDP-N-acetyl-D-glucosamine <=> UDP-N-acetyl-D-mannosamine  (cytoplasm)
   Genes: COBRAProtein549 [LBCZ_RS09235] or COBRAProtein551 [LBCZ_RS13110] or COBRAProtein550 [LBCZ_RS09570]

42. UDP N acetyl D glucosamine 4 epimerase, EC 5.1.3.7
   UDP-N-acetyl-D-glucosamine <=> #N/A  (cytoplasm)
   Genes: COBRAProtein561 [LBCZ_RS02315]

43. maltose O-acetyltransferase, EC 2.3.1.79
   Acetyl-CoA + Maltose => Acetyl-maltose + CoA  (cytoplasm)
   Genes: COBRAProtein385 [LBCZ_RS00150]

44. Galactosylglycerol galactohydrolase, EC 3.2.1.22
   Galactosylglycerol + H2O => D-Galactose + Glycerol  (cytoplasm)
   Genes: COBRAProtein260 [LBCZ_RS09600]

45. N-acetyl-D-mannosamine kinase, EC 2.7.1.60
   N-Acetyl-D-mannosamine + ATP => N-Acetyl-D-mannosamine 6-phosphate + ADP + H+  (cytoplasm)
   Genes: COBRAProtein636 [LBCZ_RS12490]

46. N-acetylmannosamine 6-phoshpate epimerase, EC 5.1.3.9
   N-Acetyl-D-mannosamine 6-phosphate => N-Acetyl-D-glucosamine 6-phosphate  (cytoplasm)
   Genes: COBRAProtein97 [LBCZ_RS09660]

47. L Arabitol NADP 1 oxidoreductase, EC 1.1.1.21
   L-Arabinose + H+ + NADPH <=> L Arabinitol + NADP+  (cytoplasm)
   Genes: COBRAProtein638 [LBCZ_RS00810]

48. Dihydroxyacetone kinase, EC 2.7.1.29
   ATP + Dihydroxyacetone => ADP + Dihydroxyacetone phosphate + 2 H+  (cytoplasm)
   Genes: COBRAProtein643 [LBCZ_RS07670]

49. 2-deoxy-D-gluconate 3-dehydrogenase, EC 1.1.1.125
   2-Deoxy-D-gluconate + NAD+ => 3-Dehydro-2-deoxy-D-gluconate + H+ + NADH  (cytoplasm)
   Genes: COBRAProtein591 [LBCZ_RS01655]

50. 2,5-didehydrogluconate reductase, EC 1.1.1.274
   2,5-diketo-D-gluconate + H+ + NADPH => 2-Dehydro-L-gulonate + NADP+  (cytoplasm)
   Genes: COBRAProtein644 [LBCZ_RS02765]

51. R05549, EC 3.2.1.22
   H2O + Mannotriose (beta-1,4) => D-Galactose + 11 H+ + Melibiose  (cytoplasm)
   Genes: COBRAProtein260 [LBCZ_RS09600]

52. a-galactosidase (melibiose), EC 3.2.1.22
   H2O + Melibiose => D-Galactose + D-Glucose  (cytoplasm)
   Genes: COBRAProtein260 [LBCZ_RS09600] or COBRAProtein262 [LBCZ_RS14530] or COBRAProtein265 [LBCZ_RS15120] or COBRAProtein264 [LBCZ_RS14745] or COBRAProtein261 [LBCZ_RS14500] or COBRAProtein263 [LBCZ_RS14630]

53. Galactose-6-phosphate isomerase, EC 5.3.1.26
   D-Tagatose-6-phosphate <=> D-Galactose 6-phosphate  (cytoplasm)
   Genes: (COBRAProtein665 [LBCZ_RS02395] or COBRAProtein663 [LBCZ_RS02150]) and (COBRAProtein664 [LBCZ_RS02390] or COBRAProtein662 [LBCZ_RS02145])

54. 6-phospho-beta-galactosidase, EC 3.2.1.85
   H2O + Lactose-6-phosphate => D-Galactose 6-phosphate + D-Glucose  (cytoplasm)
   Genes: COBRAProtein668 [LBCZ_RS01110]

55. phosphopentomutase, EC 5.4.2.7
   alpha-D-Ribose 1-phosphate <=> alpha-D-Ribose 5-phosphate  (cytoplasm)
   Genes: COBRAProtein669 [LBCZ_RS01075]

56. chitinase, extracellular, EC 3.2.1.14
   Chtn c + 2 H2O => 3 N-Acetyl-D-glucosamine  (extracellular)
   Genes: COBRAProtein672 [LBCZ_RS03575] or COBRAProtein673 [LBCZ_RS03960] or COBRAProtein674 [LBCZ_RS05010] or COBRAProtein675 [LBCZ_RS05205] or COBRAProtein676 [LBCZ_RS09215] or COBRAProtein676 [LBCZ_RS09215] or COBRAProtein671 [LBCZ_RS01290]

57. Methylmalonate semialdehyde dehydrogenase, EC 1.2.1.27
   2-Methyl-3-oxopropanoate + CoA + NAD+ => CO2 + NADH + Propanoyl-CoA  (cytoplasm)
   Genes: COBRAProtein678 [LBCZ_RS00830]

58. L-fucose isomerase, EC 5.3.1.3
   L-fuculose <=> L-Fucose  (cytoplasm)
   Genes: COBRAProtein680 [LBCZ_RS12685] or COBRAProtein681 [LBCZ_RS12700]

59. Galactonate dehydratase, EC 4.2.1.6
   D-Galactonate <=> 2-Dehydro-3-deoxy-D-galactonate + H2O  (cytoplasm)
   Genes: COBRAProtein682 [LBCZ_RS12760]

Genes: COBRAProtein51, COBRAProtein83, COBRAProtein82, COBRAProtein96, COBRAProtein97, COBRAProtein100, COBRAProtein184, COBRAProtein183, COBRAProtein50, COBRAProtein49, COBRAProtein185, COBRAProtein201, COBRAProtein246, COBRAProtein251, COBRAProtein256, COBRAProtein257, COBRAProtein258, COBRAProtein259, COBRAProtein260, COBRAProtein262, COBRAProtein265, COBRAProtein264, COBRAProtein261, COBRAProtein263, COBRAProtein266, COBRAProtein276, COBRAProtein279, COBRAProtein280, COBRAProtein362, COBRAProtein361, COBRAProtein368, COBRAProtein367, COBRAProtein365, COBRAProtein364, COBRAProtein366, COBRAProtein369, COBRAProtein380, COBRAProtein385, COBRAProtein387, COBRAProtein392, COBRAProtein441, COBRAProtein445, COBRAProtein459, COBRAProtein549, COBRAProtein551, COBRAProtein550, COBRAProtein556, COBRAProtein562, COBRAProtein561, COBRAProtein573, COBRAProtein579, COBRAProtein636, COBRAProtein638, COBRAProtein643, COBRAProtein591, COBRAProtein644, COBRAProtein215, COBRAProtein647, COBRAProtein646, COBRAProtein645, COBRAProtein653, COBRAProtein654, COBRAProtein655, COBRAProtein656, COBRAProtein658, COBRAProtein657, COBRAProtein659, COBRAProtein660, COBRAProtein661, COBRAProtein665, COBRAProtein663, COBRAProtein664, COBRAProtein662, COBRAProtein668, COBRAProtein669, COBRAProtein672, COBRAProtein673, COBRAProtein674, COBRAProtein675, COBRAProtein676, COBRAProtein671, COBRAProtein678, COBRAProtein679, COBRAProtein680, COBRAProtein681, COBRAProtein682